roflupram
Mus musculus, Comparative Toxicogenomics Database, MeSH C000627560

Interactions in context:
- roflupram inhibits the reaction [Copper Sulfate results in increased cleavage of CASP1 mRNA] (PMID 37353053)
- roflupram inhibits the reaction [Copper Sulfate results in increased expression of CASP1 mRNA] (PMID 37353053)
- roflupram inhibits the reaction [Copper Sulfate results in decreased expression of CREB1 mRNA] (PMID 37353053)
- roflupram inhibits the reaction [Copper Sulfate results in decreased phosphorylation of CREB1 protein] (PMID 37353053)
- N-(2-(4-bromocinnamylamino)ethyl)-5-isoquinolinesulfonamide inhibits the reaction [roflupram inhibits the reaction [Copper Sulfate results in decreased expression of GPX1 protein]] (PMID 37353053)
- roflupram inhibits the reaction [Copper Sulfate results in decreased expression of GPX1 protein] (PMID 37353053)
- roflupram inhibits the reaction [Copper Sulfate results in increased expression of GSDMD protein] (PMID 37353053)
- roflupram inhibits the reaction [Copper Sulfate results in decreased expression of KEAP1 mRNA] (PMID 37353053)
- roflupram inhibits the reaction [Copper Sulfate results in increased expression of NFE2L2 mRNA] (PMID 37353053)
- roflupram inhibits the reaction [Copper Sulfate results in increased expression of NLRP3 protein] (PMID 37353053)
- roflupram inhibits the reaction [Copper Sulfate results in increased expression of PDE4B protein] (PMID 37353053)
- roflupram inhibits the reaction [Copper Sulfate results in decreased expression of PRKACA mRNA] (PMID 37353053)
- roflupram inhibits the reaction [Copper Sulfate results in decreased expression of PRKACA protein] (PMID 37353053)
- roflupram inhibits the reaction [Copper Sulfate results in increased expression of PYCARD mRNA] (PMID 37353053)

Effects on cell and tissue processes:
- roflupram inhibits the reaction [Copper Sulfate results in decreased cAMP biosynthetic process], in Dopaminergic Neurons, Cell Line (PMID 37353053)
- roflupram inhibits the reaction [Copper Sulfate results in increased negative regulation of mitochondrial membrane potential], in Dopaminergic Neurons, Cell Line (PMID 37353053)
- roflupram inhibits the reaction [Copper Sulfate results in increased positive regulation of lipid catabolic process], in Dopaminergic Neurons, Cell Line (PMID 37353053)
- roflupram inhibits the reaction [Copper Sulfate results in increased positive regulation of reactive oxygen species biosynthetic process], in Dopaminergic Neurons, Cell Line (PMID 37353053)
